3 (R)-2-hydroxy-3-methylbutanoate + 3 L-phenylalanine + 3 S-adenosyl-L-methionine + 6 ATP = beauvericin + 6 AMP + 3 S-adenosyl-L-homocysteine + 6 diphosphate + 6 H(+)
Rhea reaction RHEA:62276

Left side:
- 3 x (R)-2-hydroxy-3-methylbutanoate [(R)-2-hydroxy-3-methylbutyrate]: CHEBI:145660; formula C5H9O3, charge -1; SMILES CC(C)[C@@H](O)C(=O)[O-]
- 3 x L-phenylalanine [L-phenylalanine zwitterion]: CHEBI:58095; formula C9H11NO2, charge 0; SMILES [NH3+][C@@H](Cc1ccccc1)C(=O)[O-]
- 3 x S-adenosyl-L-methionine [S-adenosyl-L-methionine zwitterion]: CHEBI:59789; formula C15H23N6O5S, charge 1; SMILES C[S+](CC[C@H]([NH3+])C(=O)[O-])C[C@H]1O[C@@H](n2cnc3c(N)ncnc32)[C@H](O)[C@@H]1O
- 6 x ATP [ATP(4−)]: CHEBI:30616; formula C10H12N5O13P3, charge -4; SMILES Nc1ncnc2c1ncn2[C@@H]1O[C@H](COP(=O)([O-])OP(=O)([O-])OP(=O)([O-])[O-])[C@@H](O)[C@H]1O
Right side:
- beauvericin: CHEBI:3000; formula C45H57N3O9, charge 0; SMILES CC(C)[C@H]1OC(=O)[C@H](Cc2ccccc2)N(C)C(=O)[C@@H](C(C)C)OC(=O)[C@H](Cc2ccccc2)N(C)C(=O)[C@@H](C(C)C)OC(=O)[C@H](Cc2ccccc2)N(C)C1=O
- 6 x AMP [adenosine 5'-monophosphate(2−)]: CHEBI:456215; formula C10H12N5O7P, charge -2; SMILES Nc1ncnc2c1ncn2[C@@H]1O[C@H](COP(=O)([O-])[O-])[C@@H](O)[C@H]1O
- 6 x diphosphate [diphosphate(3−)]: CHEBI:33019; formula HO7P2, charge -3; SMILES O=P([O-])([O-])OP(=O)([O-])O
- 6 x H(+) [hydron]: CHEBI:15378; formula H, charge 1; SMILES [H+]
- 3 x S-adenosyl-L-homocysteine [S-adenosyl-L-homocysteine zwitterion]: CHEBI:57856; formula C14H20N6O5S, charge 0; SMILES Nc1ncnc2c1ncn2[C@@H]1O[C@H](CSCC[C@H]([NH3+])C(=O)[O-])[C@@H](O)[C@H]1O
Reaction SMILES (left to right): CC(C)[C@@H](O)C(=O)[O-].CC(C)[C@@H](O)C(=O)[O-].CC(C)[C@@H](O)C(=O)[O-].[NH3+][C@@H](CC1=CC=CC=C1)C(=O)[O-].[NH3+][C@@H](CC1=CC=CC=C1)C(=O)[O-].[NH3+][C@@H](CC1=CC=CC=C1)C(=O)[O-].C[S+](CC[C@H]([NH3+])C(=O)[O-])C[C@H]1O[C@@H](N2C=NC3=C2N=CN=C3N)[C@H](O)[C@@H]1O.C[S+](CC[C@H]([NH3+])C(=O)[O-])C[C@H]1O[C@@H](N2C=NC3=C2N=CN=C3N)[C@H](O)[C@@H]1O.C[S+](CC[C@H]([NH3+])C(=O)[O-])C[C@H]1O[C@@H](N2C=NC3=C2N=CN=C3N)[C@H](O)[C@@H]1O.NC1=NC=NC2=C1N=CN2[C@@H]1O[C@H](COP(=O)([O-])OP(=O)([O-])OP(=O)([O-])[O-])[C@@H](O)[C@H]1O.NC1=NC=NC2=C1N=CN2[C@@H]1O[C@H](COP(=O)([O-])OP(=O)([O-])OP(=O)([O-])[O-])[C@@H](O)[C@H]1O.NC1=NC=NC2=C1N=CN2[C@@H]1O[C@H](COP(=O)([O-])OP(=O)([O-])OP(=O)([O-])[O-])[C@@H](O)[C@H]1O.NC1=NC=NC2=C1N=CN2[C@@H]1O[C@H](COP(=O)([O-])OP(=O)([O-])OP(=O)([O-])[O-])[C@@H](O)[C@H]1O.NC1=NC=NC2=C1N=CN2[C@@H]1O[C@H](COP(=O)([O-])OP(=O)([O-])OP(=O)([O-])[O-])[C@@H](O)[C@H]1O.NC1=NC=NC2=C1N=CN2[C@@H]1O[C@H](COP(=O)([O-])OP(=O)([O-])OP(=O)([O-])[O-])[C@@H](O)[C@H]1O>>CC(C)[C@H]1OC(=O)[C@H](CC2=CC=CC=C2)N(C)C(=O)[C@@H](C(C)C)OC(=O)[C@H](CC2=CC=CC=C2)N(C)C(=O)[C@@H](C(C)C)OC(=O)[C@H](CC2=CC=CC=C2)N(C)C1=O.NC1=NC=NC2=C1N=CN2[C@@H]1O[C@H](COP(=O)([O-])[O-])[C@@H](O)[C@H]1O.NC1=NC=NC2=C1N=CN2[C@@H]1O[C@H](COP(=O)([O-])[O-])[C@@H](O)[C@H]1O.NC1=NC=NC2=C1N=CN2[C@@H]1O[C@H](COP(=O)([O-])[O-])[C@@H](O)[C@H]1O.NC1=NC=NC2=C1N=CN2[C@@H]1O[C@H](COP(=O)([O-])[O-])[C@@H](O)[C@H]1O.NC1=NC=NC2=C1N=CN2[C@@H]1O[C@H](COP(=O)([O-])[O-])[C@@H](O)[C@H]1O.NC1=NC=NC2=C1N=CN2[C@@H]1O[C@H](COP(=O)([O-])[O-])[C@@H](O)[C@H]1O.NC1=NC=NC2=C1N=CN2[C@@H]1O[C@H](CSCC[C@H]([NH3+])C(=O)[O-])[C@@H](O)[C@H]1O.NC1=NC=NC2=C1N=CN2[C@@H]1O[C@H](CSCC[C@H]([NH3+])C(=O)[O-])[C@@H](O)[C@H]1O.NC1=NC=NC2=C1N=CN2[C@@H]1O[C@H](CSCC[C@H]([NH3+])C(=O)[O-])[C@@H](O)[C@H]1O.O=P([O-])([O-])OP(=O)([O-])O.O=P([O-])([O-])OP(=O)([O-])O.O=P([O-])([O-])OP(=O)([O-])O.O=P([O-])([O-])OP(=O)([O-])O.O=P([O-])([O-])OP(=O)([O-])O.O=P([O-])([O-])OP(=O)([O-])O.[H+].[H+].[H+].[H+].[H+].[H+]
Status: approved, chemically balanced.
Comment: This reaction starts by the ligation of the substrates to the carrier domain of the NRPS (nonribosomal peptide synthetase) enzyme. The route followed in similar reactions, involves the activation of the substrate by adenylation, this is the reason the reaction includes ATP hydrolysis to AMP and diphosphate.

Enzymes curated in Swiss-Prot (3 proteins, 3 organisms):
- Beauveria bassiana (White muscardine disease fungus) (Tritirachium shiotae): Beas, Beauvericin nonribosomal cyclodepsipeptide synthetase (B6D9A8; physiological direction left-to-right; experimental; PMID:18804027, PMID:28534477)
- Gibberella fujikuroi (strain CBS 195.34 / IMI 58289 / NRRL A-6831) (Bakanae and foot rot disease fungus) (Fusarium fujikuroi): BEA1, Beauvericin nonribosomal cyclodepsipeptide synthetase BEA1 (S0EN43; physiological direction left-to-right; by similarity)
- Gibberella intermedia (Bulb rot disease fungus) (Fusarium proliferatum): Beauvericin nonribosomal cyclodepsipeptide synthetase BEA1 (G3GBU7; physiological direction left-to-right; by similarity)

Literature: PMID:23727842, PMID:23608474, PMID:29163920, PMID:31388353
